TMEM121 (Homo sapiens): relations recorded in Comparative Toxicogenomics Database

TMEM121 is affected by N(alpha)-methyl-L-tryptophan [PMID 31054353]; atrazine [PMID 22378314]; benzo[a]pyrene [PMID 27901495]; bisphenol A [PMID 30903817]; copper(II) sulfate [PMID 19549813]; cyclosporin A [PMID 25562108]; decabromodiphenyl ether [PMID 24834073]; dicrotophos [PMID 28302478]; dimethyl sulfoxide [PMID 24834073]; fonofos [PMID 22847954]; genistein [PMID 19371625]; lead(0) [PMID 28903495]; paracetamol [PMID 22230336]; parathion [PMID 22847954]; sulforaphane [PMID 31838189]; terbufos [PMID 22847954]; titanium dioxide [PMID 34973136]; triclosan [PMID 30510588]; urethane [PMID 28818685]; valproic acid [PMID 28853863, 29154799, 29201983]; zearalenone [PMID 19371625].